Av/b1 integrin
Type: complex
Organism: Homo sapiens
Identifier: SIGNOR-C175
Members: ITGB1, ITGAV

Targets:
- Av/b1 integrin (complex) up-regulates Cell_adhesion (phenotype) (indirect). PMID 25388208
- Av/b1 integrin (complex) increases the expression of NANOG (indirect). PMID 18757303
- Av/b1 integrin (complex) increases the expression of POU5F1 (indirect). PMID 18757303
- Av/b1 integrin (complex) up-regulates the activity of PTK2 (indirect). PMID 15688067
- Av/b1 integrin (complex) increases the expression of SOX2 (indirect). PMID 18757303
- Av/b1 integrin (complex) increases the expression of TERT (indirect). PMID 18757303
- Av/b1 integrin (complex) increases the expression of UTF1 (indirect). PMID 18757303
- Av/b1 integrin (complex) up-regulates the activity of TGFB1 by binding. PMID 21900405